Pathway figure: Understanding the Oxygen-Sensing Pathway and Its Therapeutic Implications in Diseases
Paper: Understanding the Oxygen-Sensing Pathway and Its Therapeutic Implications in Diseases. Chengheng Liao, et al. Am J Pathol. 2020 Aug;190(8):1584-1595. PMC7416076, F3

Caption: Targeting the hypoxia-inducible factor (HIF) system with multiple therapeutic approaches. The schematic shows several examples for intervening in the HIF pathway in different layers, including modulating the mRNA translation, protein stability, dimerization, and transcriptional activity of HIF. Translation of HIF-α can be activated by the phosphatidylinositol-3-kinase (PI3K)/AKT/mammalian target of rapamycin (mTOR) pathway, which makes it possible to modulate HIF-α protein level by using inhibitors targeting either PI3K (wortmannin, LY294002, and GDC-0941) or mTOR (rapamycin and PP242). EZN-2698 is an antisense RNA antagonist that specifically binds and inhibits the translation of HIF-1α mRNA. Another translational inhibitory agent includes PX-478. The histone deacetylase inhibitor vorinostat can block the heat shock protein 90 (Hsp90)–mediated HIF-α protein stabilization and transcriptional activation. Other agents modulate the HIF-α transcriptional activity, including the factor-inhibiting HIF (FIH) inhibitor dimethyloxalylglycine and proteasome inhibitor bortezomib. MG132 can stabilize HIF-α protein by direct blocking proteasomal degradation. PT2385, PT2399, and PT2977 are selective compounds that allosterically disrupt the heterodimerization of HIF-2α and HIF-1β. HRE, hypoxia response element; mTORC, mTOR complex; OH, hydroxide; p300, a transcriptional co-activator; PHD, prolyl-4-hydroxylase; Ub, ubiquitin; VHL, von Hippel–Lindau.
